Phenylalanine, tyrosine and tryptophan biosynthesis in Acinetobacter baumannii ATCC 19606 = CIP 70.34 = JCM 6841
Subsystem of Curated model of A. baumannii ATCC 19606 (BioModels MODEL2406250008), a genome-scale metabolic model of Acinetobacter baumannii ATCC 19606 = CIP 70.34 = JCM 6841. It holds 24 reactions and 23 genes.

reaction | equation | compartment | EC | gene rule | PMID
R00674: L-serine hydro-lyase (adding indole | L-Serine + Indole -> L-Tryptophan + H2O | cytoplasm | 4.2.1.20, 4.2.1.122 | PROKKA_01728 or PROKKA_01723 | -
R00691: L-arogenate hydro-lyase (decarboxylating | L-Arogenate + H2O -> L-Phenylalanine + CO2 | cytoplasm | 4.2.1.51, 4.2.1.91 | PROKKA_02350 | -
R00694: L-Phenylalanine:2-oxoglutarate aminotransferase | L-Phenylalanine + 2-Oxoglutarate <-> Phenylpyruvate + L-Glutamate | cytoplasm | 2.6.1.1, 2.6.1.5, 2.6.1.9, 2.6.1.57 | PROKKA_00510 or PROKKA_02062 or PROKKA_01033 | -
R00734: L-tyrosine:2-oxoglutarate aminotransferase | 3-(4-Hydroxyphenyl)pyruvate + L-Glutamate <-> 2-Oxoglutarate + L-Tyrosine | cytoplasm | 2.6.1.1, 2.6.1.5, 2.6.1.9, 2.6.1.57 | PROKKA_00510 or PROKKA_02062 or PROKKA_01033 | -
R01826: Phosphoenolpyruvate:D-erythrose-4-phosphate C-(1-carboxyvinyl)transferase (phosphate hydrolysing, 2-carboxy-2-oxoethyl-forming) | D-Erythrose 4-phosphate + Phosphoenolpyruvate -> Orthophosphate + 2-Dehydro-3-deoxy-D-arabino-heptonate 7-phosphate | cytoplasm | 2.5.1.54 | PROKKA_02725 or PROKKA_03014 | -
R03083: 2-Dehydro-3-deoxy-D-arabino-heptonate 7-phosphate phosphate-lyase (cyclyzing) | 2-Dehydro-3-deoxy-D-arabino-heptonate 7-phosphate -> 3-Dehydroquinate + Orthophosphate | cytoplasm | 4.2.3.4 | PROKKA_01456 | -
R01873: Quinate:pyrroloquinoline-quinone 3-oxidoreductase | Quinate + PQQ <-> PQQH2 + 3-Dehydroquinate | cytoplasm | 1.1.5.8 | PROKKA_02752 | -
R03084: 3-Dehydroquinate hydro-lyase | 3-Dehydroquinate <-> 3-Dehydroshikimate + H2O | cytoplasm | 4.2.1.10 | PROKKA_02611 or PROKKA_02749 | -
R01627: 3-Dehydroshikimate hydro-lyase | 3-Dehydroshikimate -> 3,4-Dihydroxybenzoate + H2O | cytoplasm | 4.2.1.118 | PROKKA_02750 | -
R02413: Shikimate:NADP+ 3-oxidoreductase | 3-Dehydroshikimate + NADPH -> Shikimate + NADP+ + H+ | cytoplasm | 1.1.1.25, 1.1.1.282 | PROKKA_01533 | -
R02412: ATP:shikimate 3-phosphotransferase | Shikimate + ATP -> ADP + Shikimate 3-phosphate | cytoplasm | 2.7.1.71 | PROKKA_01455 | -
R03460: Phosphoenolpyruvate:3-phosphoshikimate 5-O-(1-carboxyvinyl)-transferase | Shikimate 3-phosphate + Phosphoenolpyruvate -> 5-O-(1-Carboxyvinyl)-3-phosphoshikimate + Orthophosphate | cytoplasm | 2.5.1.19 | PROKKA_02351 | -
R01714: 5-O-(1-Carboxyvinyl)-3-phosphoshikimate phosphate-lyase (chorismate-forming) | 5-O-(1-Carboxyvinyl)-3-phosphoshikimate -> Orthophosphate + Chorismate | cytoplasm | 4.2.3.5 | PROKKA_02984 | -
R00985: chorismate pyruvate-lyase (amino-accepting | Chorismate + Ammonia -> Anthranilate + Pyruvate + H2O | cytoplasm | 4.1.3.27 | PROKKA_02195 or PROKKA_00852 | -
R01073: N-(5-Phospho-D-ribosyl)anthranilate:pyrophosphate phosphoribosyl-transferase | Anthranilate + 5-Phospho-alpha-D-ribose 1-diphosphate -> Diphosphate + N-(5-Phospho-D-ribosyl)anthranilate | cytoplasm | 2.4.2.18 | PROKKA_02192 | -
R03509: N-(5-Phospho-beta-D-ribosyl)anthranilate ketol-isomerase | N-(5-Phospho-D-ribosyl)anthranilate -> 1-(2-Carboxyphenylamino)-1-deoxy-D-ribulose 5-phosphate | cytoplasm | 5.3.1.24 | PROKKA_01729 | -
R03508: 1-(2-Carboxyphenylamino)-1-deoxy-D-ribulose-5-phosphate carboxy-lyase(cyclizing) | 1-(2-Carboxyphenylamino)-1-deoxy-D-ribulose 5-phosphate -> CO2 + Indoleglycerol phosphate + H2O | cytoplasm | 4.1.1.48 | PROKKA_02191 | -
R02340: (1S,2R)-1-C-(indol-3-yl)glycerol 3-phosphate D-glyceraldehyde-3-phosphate-lyase | Indole + D-Glyceraldehyde 3-phosphate <-> Indoleglycerol phosphate | cytoplasm | 4.1.2.8, 4.2.1.20 | PROKKA_01723 | -
R02722: L-serine hydro-lyase [adding 1-C-(indol-3-yl)glycerol 3-phosphate | Indoleglycerol phosphate + L-Serine -> D-Glyceraldehyde 3-phosphate + L-Tryptophan + H2O | cytoplasm | 4.2.1.20 | PROKKA_01728 or PROKKA_01723 | -
R00986: Chorismate pyruvate-lyase (amino-accepting) | Chorismate + L-Glutamine -> L-Glutamate + Pyruvate + Anthranilate | cytoplasm | 4.1.3.27 | PROKKA_02195 or PROKKA_00852 | -
R01715: Chorismate pyruvatemutase | Chorismate <-> Prephenate | cytoplasm | 5.4.99.5 | PROKKA_02350 or PROKKA_02558 | -
R01373: prephenate hydro-lyase (decarboxylating | Prephenate -> CO2 + Phenylpyruvate + H2O | cytoplasm | 4.2.1.51, 4.2.1.91 | PROKKA_02350 | -
R01728: Prephenate:NAD+ oxidoreductase(decarboxylating) | Prephenate + NAD+ -> 3-(4-Hydroxyphenyl)pyruvate + CO2 + NADH + H+ | cytoplasm | 1.3.1.12 | PROKKA_02351 | -
R02415: Shikimate:pyrroloquinoline-quinone 3-oxidoreductase | Shikimate + PQQ <-> 3-Dehydroshikimate + PQQH2 | cytoplasm | 1.1.5.8 | PROKKA_02752 | -